Caption: TREM2-DAP12 and CX3CL1-CX3CR1 signaling in aged microglia. (A) TREM2 expression is reduced in aged mice. A progressive decline in TREM2 expression might occur during aging in certain areas of the human brain, reducing microglial cell numbers and the microglial response to the breakdown of astrocytes, oligodendrocytes, neurons, and myelin. These events would create a fertile ground for neurodegeneration. TREM2 deficiency hinders the accumulation of microglia during aging. (B) CX3CL1 expression levels physiologically decrease in aged rodents which show a reduction of ramified microglia and a rise of neuroinflammatory markers. Reduced levels of CX3CL1 and CX3CR1 in the aged brain greatly alter the overall functionality of this pathway, with morphological and functionally impaired microglia. During aging, reduced neurogenesis occurs in the hippocampus. The pharmacological knockout or genetic deletion of CX3CR1 lead to decreased neurogenesis in the dentate gyrus of the mouse hippocampus, with an IL-1β-dependent decline of both the survival and the proliferation rate of the neuronal progenitors. The physiological decline in neuronal CX3CL1 might contribute to increased microglia activation.
Paper: Microglia and Aging: The Role of the TREM2–DAP12 and CX3CL1-CX3CR1 Axes. Carmen Mecca, et al. Int J Mol Sci. 2018 Jan;19(1):318. PMC5796261, F3
Pathway figure: TREM2-DAP12 and CX3CL1-CX3CR1 signaling in aged microglia
